Network: Transport of chloride, GABAA receptor
KEGG network element N01887, Homo sapiens
Type: Reference

## Definition
GABA -> GABR -> Cl-

## Steps
Step 1: GABA (4-Aminobutanoate) activates GABR ((GABRA1, GABRA2, GABRA3, GABRA4, GABRA5, GABRA6)+(GABRB1, GABRB2, GABRB3)+(GABRG1, GABRG2, GABRG3)).
Step 2: GABR leads to Cl-.

## Metabolites
- 4-Aminobutanoate (C00334)
- Cl- (C00698)

## Genes
- GABRA1; gamma-aminobutyric acid type A receptor subunit alpha1 (GeneID 2554)
- GABRA2; gamma-aminobutyric acid type A receptor subunit alpha2 (GeneID 2555)
- GABRA3; gamma-aminobutyric acid type A receptor subunit alpha3 (GeneID 2556)
- GABRA4; gamma-aminobutyric acid type A receptor subunit alpha4 (GeneID 2557)
- GABRA5; gamma-aminobutyric acid type A receptor subunit alpha5 (GeneID 2558)
- GABRA6; gamma-aminobutyric acid type A receptor subunit alpha6 (GeneID 2559)
- GABRB1; gamma-aminobutyric acid type A receptor subunit beta1 (GeneID 2560)
- GABRB2; gamma-aminobutyric acid type A receptor subunit beta2 (GeneID 2561)
- GABRB3; gamma-aminobutyric acid type A receptor subunit beta3 (GeneID 2562)
- GABRG1; gamma-aminobutyric acid type A receptor subunit gamma1 (GeneID 2565)
- GABRG2; gamma-aminobutyric acid type A receptor subunit gamma2 (GeneID 2566)
- GABRG3; gamma-aminobutyric acid type A receptor subunit gamma3 (GeneID 2567)

## Network maps
- Neuroactive ligand signaling (nt06544)

## Pathways
- GABAergic synapse (hsa04727)
- Neuroactive ligand signaling (hsa04082)

## References
- Cooper MS and Przebinda AS. Synaptic conversion of chloride-dependent synapses in spinal nociceptive circuits: roles in neuropathic pain. Pain Res Treat 2011:738645 (2011) doi:10.1155/2011/738645
- Higley MJ. Localized GABAergic inhibition of dendritic Ca(2+) signalling. Nat Rev Neurosci 15:567-72 (2014) doi:10.1038/nrn3803
- Govindpani K et al. Towards a Better Understanding of GABAergic Remodeling in Alzheimer's Disease. Int J Mol Sci 18:ijms18081813 (2017) doi:10.3390/ijms18081813
